Targeted Therapy Modulates the Secretome of Cancer-Associated Fibroblasts to Induce Resistance in HER2-Positive Breast Cancer
Targeted Therapy Modulates the Secretome of Cancer-Associated Fibroblasts to Induce Resistance in HER2-Positive Breast Cancer. Melani Luque, et al. Int J Mol Sci. 2021 Dec;22(24):13297. PMC8706990, F7

Genome-wide overview of the results of Reactome pathway analysis. Pathways are arranged in a hierarchy. The centre of each of the circular “bursts” is the root of a higher level track, e.g., “Immune system”. Each step away from the centre represents the next lower level in the track hierarchy. The colour coding denotes the overrepresentation of that track in its input dataset: yellow means overrepresentation, while light grey means that tracks are not significantly overrepresented.
